Dibenzothiophene-5,5-dioxide + FMN-N5-peroxide <=> 2'-Hydroxybiphenyl-2-sulfinate + FMN-N5-oxide
KEGG reaction R12538

Equation:
Dibenzothiophene-5,5-dioxide + FMN-N5-peroxide <=> 2'-Hydroxybiphenyl-2-sulfinate + FMN-N5-oxide

Compounds:
2'-Hydroxybiphenyl-2-sulfinate (C06742, C12H10O3S)
Dibenzothiophene-5,5-dioxide (C21150, C12H8O2S)
FMN-N5-oxide (C22238, C17H21N4O10P)
FMN-N5-peroxide (C22379, C17H23N4O11P)

Substrate-product pairs:
2'-Hydroxybiphenyl-2-sulfinate / Dibenzothiophene-5,5-dioxide (RC03381)

Enzymes:
dibenzothiophene sulfone monooxygenase (EC 1.14.14.22)

Comment:
the second step of three-step reaction (see R11164, R12756+R12538+R12539)
